Urate degradation in Klebsiella pneumoniae

Class: Purine metabolism

Member: FAD-dependent urate hydroxylase, gene hpxO, UniProt B6D1N4, EC 1.14.13.113
  urate + NADH + O2 + H(+) = 5-hydroxyisourate + NAD(+) + H2O [RHEA:27329]
  Cofactors: FAD
  Evidence for the pathway: experimental (PMID:18849434)
